palmitoyl-CoA:retinol O-acyltransferase
KEGG reaction R02367

## Equation
Palmitoyl-CoA + Retinol <=> CoA + Retinyl palmitate

## Compounds
  CoA (C00010, C21H36N7O16P3S)
  Palmitoyl-CoA (C00154, C37H66N7O17P3S)
  Retinol (C00473, C20H30O)
  Retinyl palmitate (C02588, C36H60O2)

## Substrate-product pairs
  CoA / Palmitoyl-CoA (RC00004)
  Retinol / Retinyl palmitate (RC00041)

## Pathways
  Retinol metabolism (map00830)
  Metabolic pathways (map01100)

## Enzymes
  retinol O-fatty-acyltransferase (EC 2.3.1.76)

## Orthologs
  diacylglycerol O-acyltransferase 1 (DGAT1, K11155): human DGAT1; Arabidopsis TAG1
  diacylglycerol O-acyltransferase 2-like protein 4 (DGAT2L4, MFAT, K11156): human AWAT2
